Inositol phosphate metabolism
Source: KEGG, through Pathway Commons. Organism: Homo sapiens.
Linked maps: Glycerophospholipid metabolism; Pentose and glucuronate interconversions
These relations were computed from reaction records, so a cited paper may support only one of the underlying steps.

Network:
CDIPT catalyses a step that precedes the step catalysed by IMPA2; MIOX [PMID 2425833, 15504367]; PI4KB [PMID 164238, 2425833, 8110188, 8662589, 9148941, 9407135 and 1 more]; PIK3C3 [PMID 2425833, 7624799, 7628435, 7713498, 8110188, 8246984 and 12 more].
IMPA2 catalyses a step that precedes the step catalysed by CDIPT [PMID 1377913, 2425833, 2906139, 8110188, 9322233, 9407135 and 1 more]; INPP1, INPP4B, ISYNA1; MIOX [PMID 1377913, 2906139, 9322233, 15504367, 17068342, 18364358].
INPP1 catalyses a step that precedes the step catalysed by IMPA2 [PMID 1377913, 2906139, 8390685, 9322233, 17068342]; INPP4B [PMID 2906139, 7608176, 8390685, 9295334]; INPP5J, ITPK1.
INPP4B catalyses a step that precedes the step catalysed by IMPA2 [PMID 1377913, 2906139, 7608176, 9295334, 9322233, 17068342]; INPP1, ISYNA1, PIK3C2G, PIK3C3; PIKFYVE [PMID 7608176, 9295334, 10419465, 11706043, 15716355, 17556371 and 2 more].
INPP5B catalyses a step that precedes the step catalysed by PI4KB, PIP5K1B, SYNJ2; PIK3C2G [PMID 1718960, 7624799, 7713498, 7721860, 7761412, 8246984 and 7 more]; PIK3CA, PIK3CB, PIK3CD, PIK3CG [PMID 7624799, 7713498, 7721860, 7761412, 8246984, 9113989 and 5 more]; PLCE1 [PMID 1644792, 2167438, 7607669, 7612006, 7633416, 7721860 and 20 more].
INPP5J catalyses a step that precedes the step catalysed by INPP1 [PMID 1718960, 7721860, 7761412, 8006039, 8390685, 8723348 and 7 more]; IPMK, ITPKB, MINPP1, PLCE1; ITPK1 [PMID 1718960, 7721860, 7761412, 8662638, 8723348, 8769125 and 8 more].
IPMK catalyses a step that precedes the step catalysed by IPPK [PMID 12027805, 12084730, 12223481, 16293229, 17702752, 17705785]; ITPK1 [PMID 12223481, 16293229].
IPPK catalyses a step that precedes the step catalysed by ITPK1.
ISYNA1 catalyses a step that precedes the step catalysed by IMPA2 [PMID 1377913, 2906139, 9322233, 12941308, 15024000, 17068342]; INPP4B.
ITPK1 catalyses a step that precedes the step catalysed by INPP1 [PMID 1718960, 7721860, 7761412, 8390685, 8723348, 8769125 and 6 more]; INPP5J [PMID 10593988]; IPPK [PMID 8662638, 11042108, 12084730, 17616525, 17702752, 17705785 and 1 more]; ITPKB; MINPP1 [PMID 7832765, 9923613, 11042108].
ITPKB catalyses a step that precedes the step catalysed by INPP5J [PMID 1718960, 7721860, 7761412, 8723348, 8769125, 9374536 and 8 more]; IPMK [PMID 9374536, 11846419]; PLCE1.
MINPP1 catalyses a step that precedes the step catalysed by INPP5J [PMID 7832765, 9923613, 10593988]; IPMK [PMID 7832765, 11226235, 12223481]; PLCE1.
PI4KB catalyses a step that precedes the step catalysed by CDIPT, PIK3C3; INPP5B, SYNJ2 [PMID 7721860, 7761412, 9211928, 9367159, 10358929, 10764818 and 1 more]; PIK3C2G [PMID 164238, 7624799, 7713498, 7961848, 8246984, 8662589 and 19 more]; PIP5K1B [PMID 164238, 1850246, 1851250, 2174884, 7852364, 7961848 and 12 more].
PIK3C2G catalyses a step that precedes the step catalysed by INPP4B [PMID 7608176, 7624799, 9113989, 9247130, 9286278, 9295334 and 12 more]; INPP5B, SYNJ2; PI4KB [PMID 7624799, 7628435, 7713498, 7961848, 8246984, 9043658 and 8 more]; PIP5K1B [PMID 1850246, 1851250, 2174884, 7624799, 7628435, 7713498 and 27 more].
PIK3C3 catalyses a step that precedes the step catalysed by CDIPT, INPP4B; PI4KB [PMID 7624799, 7628435, 7713498, 8246984, 9043658, 9113989 and 7 more]; PIKFYVE [PMID 7628435, 8999962, 10419465, 10567352, 10766823, 10805725 and 5 more].
PIP4K2A catalyses a step that precedes the step catalysed by INPP5B [PMID 1718960, 2538472, 9367159]; PIK3CA [PMID 164238, 1374684, 1381348, 2174051, 2466336, 2538472 and 134 more]; PIK3CB [PMID 164238, 1374684, 1381348, 2174051, 2466336, 2538472 and 130 more]; PIK3CD [PMID 164238, 1372019, 1374684, 1381348, 2174051, 2466336 and 133 more]; PIK3CG [PMID 164238, 1374684, 1381348, 2174051, 2466336, 2538472 and 133 more]; PIP5K1B [PMID 9211928, 9367159, 9660759, 10231032, 10358929, 11493657 and 5 more]; PLCE1 [PMID 164238, 1333955, 1644792, 2167438, 2538472, 2550068 and 38 more]; SYNJ2 [PMID 2538472, 9367159, 9388224, 9428629, 10224048, 10593988 and 9 more].
PIP4K2B catalyses a step that precedes the step catalysed by INPP5B; PIK3CA [PMID 164238, 1374684, 1381348, 2174051, 2466336, 2833705 and 133 more]; PIK3CB [PMID 164238, 1374684, 1381348, 2174051, 2466336, 2833705 and 129 more]; PIK3CD [PMID 164238, 1372019, 1374684, 1381348, 2174051, 2466336 and 132 more]; PIK3CG [PMID 164238, 1374684, 1381348, 2174051, 2466336, 2833705 and 132 more]; PIP5K1B [PMID 9211928, 9367159, 9660759, 10231032, 10358929, 11493657 and 5 more]; PLCE1 [PMID 164238, 1333955, 1644792, 2167438, 2550068, 2841328 and 37 more]; SYNJ2 [PMID 9367159, 9428629, 10224048, 10593988, 10753883, 11084340 and 7 more].
PIP4K2C catalyses a step that precedes the step catalysed by INPP5B [PMID 1718960]; PIK3CA [PMID 164238, 1374684, 1381348, 2174051, 2466336, 2833705 and 133 more]; PIK3CB [PMID 164238, 1374684, 1381348, 2174051, 2466336, 2833705 and 129 more]; PIK3CD [PMID 164238, 1372019, 1374684, 1381348, 2174051, 2466336 and 132 more]; PIK3CG [PMID 164238, 1374684, 1381348, 2174051, 2466336, 2833705 and 132 more]; PIP5K1B [PMID 9211928, 9367159, 10231032, 10358929, 11493657]; PLCE1 [PMID 164238, 1333955, 1644792, 2167438, 2550068, 2841328 and 37 more]; SYNJ2 [PMID 9367159, 9388224, 9428629, 10224048, 10593988, 10753883 and 8 more].
PIP5K1B catalyses a step that precedes the step catalysed by INPP5B; PI4KB [PMID 7961848, 9211928, 9367159, 9660759, 10231032, 10358929 and 1 more]; PIK3C2G [PMID 9043658, 9211928, 9660759, 10231032, 10358929, 11493657]; PIK3CA [PMID 164238, 1374684, 1381348, 1652056, 2174051, 2466336 and 177 more]; PIK3CB [PMID 164238, 1374684, 1381348, 1652056, 2174051, 2466336 and 175 more]; PIK3CD [PMID 164238, 1372019, 1374684, 1381348, 2174051, 2466336 and 144 more]; PIK3CG [PMID 164238, 1374684, 1381348, 1652056, 2174051, 2466336 and 175 more]; PLCE1 [PMID 164238, 1333955, 1644792, 2167438, 2550068, 2841328 and 47 more]; SYNJ2 [PMID 9660759, 10224048, 11676921, 12118066, 12646134, 14660569 and 7 more].
PLCE1 catalyses a step that precedes the step catalysed by INPP5B [PMID 1333955, 1644792, 1718960, 2167438, 2550068, 2841328 and 43 more]; INPP5J [PMID 1333955, 1644792, 1718960, 2550068, 2841328, 7721860 and 19 more]; IPMK [PMID 11022047, 12223481]; ITPKB [PMID 1333955, 1644792, 2550068, 2841328, 7890667, 8407970 and 15 more]; PIK3CA, PIK3CB, PIK3CD, PIK3CG, PIP5K1B; SYNJ2 [PMID 9388224, 11022047].
PTEN catalyses a step that precedes the step catalysed by INPP5B [PMID 1718960, 7721860, 7761412, 8006039, 9430698, 9593664 and 3 more]; PIP5K1B [PMID 8681945, 9211928, 9535851, 9593664, 9811831, 10555148 and 14 more]; PLCE1 [PMID 1333955, 1644792, 2550068, 2841328, 7890667, 8407970 and 17 more]; SYNJ2 [PMID 8681945, 9388224, 9428629, 9593664, 9811831, 10224048 and 8 more].
SYNJ2 catalyses a step that precedes the step catalysed by INPP5B, PI4KB; PIK3C2G [PMID 7624799, 7713498, 7721860, 7761412, 8246984, 9113989 and 26 more]; PIK3CA, PIK3CB, PIK3CD, PIK3CG [PMID 7624799, 7713498, 7721860, 7761412, 8246984, 9113989 and 24 more]; PIP5K1B [PMID 9211928, 9367159, 9660759, 10224048, 11084340, 11302699 and 17 more]; PLCE1 [PMID 1644792, 2167438, 7607669, 7612006, 7633416, 7721860 and 20 more].
IP4 is consumed under control of INPP5J, ITPKB, MINPP1.
CMP is consumed under control of CDIPT.
Each of 3-Oxopropanoate, coenzyme A, acetyl-CoA is consumed under control of ALDH6A1.
Each of 1D-myo-inositol 3,4,5,6-tetrakisphosphate, myo-inositol 1,3,4,6-tetrakisphosphate is consumed under control of ITPK1.
1D-myo-inositol 1,4,5,6-tetrakisphosphate is consumed under control of IPMK [PMID 12027805, 16293229].
1-phosphatidyl-1D-myo-inositol 3,4-bisphosphate is consumed under control of INPP4B [PMID 7608176, 9295334, 15716355]; PIK3C2G.
myo-inositol 1,3,4,5,6-pentakisphosphate is consumed under control of IPPK [PMID 12084730]; ITPK1.
1-phosphatidyl-1D-myo-inositol 5-phosphate is consumed under control of PIP4K2A [PMID 2538472, 9367159]; PIP4K2B, PIP4K2C.
1D-myo-inositol 1,4,5-trisphosphate is consumed under control of INPP5J, IPMK, ITPKB, PLCE1.
1-phosphatidyl-1D-myo-inositol 3,4,5-trisphosphate is consumed under control of PTEN [PMID 9593664, 15653324, 15734146, 16307172, 17373657, 17641274 and 2 more].
1-phosphatidyl-1D-myo-inositol is consumed under control of CDIPT, PI4KB, PIK3C3.
myo-inositol is consumed under control of CDIPT [PMID 2425833, 8110188, 9407135]; IMPA2; MIOX [PMID 15504367, 18364358].
1-phosphatidyl-1D-myo-inositol 3-phosphate is consumed under control of INPP4B, PIK3C3; PIKFYVE [PMID 17956977].
myo-inositol hexakisphosphate is consumed under control of IPPK.
1-phosphatidyl-1D-myo-inositol 4-phosphate is consumed under control of INPP5B, PI4KB; PIK3C2G [PMID 7624799, 9113989, 9247130, 9286278, 9514948, 9516481 and 10 more]; PIP5K1B [PMID 9211928, 9535851, 12422219, 15459103, 15464023, 16707488 and 9 more]; SYNJ2 [PMID 10224048, 11084340, 15080793, 18093523].
1,2-diacyl-sn-glycerol is consumed under control of PLCE1.
1D-myo-inositol 1,4-bisphosphate is consumed under control of INPP1 [PMID 8390685]; INPP5J.
CDP-diacylglycerol is consumed under control of CDIPT [PMID 8110188, 9407135].
1D-myo-inositol 3-phosphate is consumed under control of IMPA2 [PMID 17068342]; INPP4B, ISYNA1.
1D-myo-inositol 1,3,4-trisphosphate is consumed under control of INPP1, INPP5J, ITPK1.
1D-myo-inositol 1-phosphate is consumed under control of IMPA2 [PMID 1377913, 17068342].
1-phosphatidyl-1D-myo-inositol 4,5-bisphosphate is consumed under control of INPP5B [PMID 1718960, 7721860, 7761412, 10764818, 12915445]; PIK3CA [PMID 2174051, 7624799, 7713498, 8246984, 9113989, 10508235 and 13 more]; PIK3CB [PMID 2174051, 7624799, 7713498, 8246984, 9113989, 10508235 and 14 more]; PIK3CD [PMID 2174051, 7624799, 7713498, 8246984, 9113989, 10508235 and 12 more]; PIK3CG [PMID 2174051, 7624799, 7713498, 8246984, 9113989, 12507995 and 2 more]; PIP5K1B; PLCE1 [PMID 1644792, 2167438, 7607669, 7612006, 7633416, 7789993 and 16 more]; SYNJ2 [PMID 7721860, 7761412, 9388224, 10764818, 12915445].
1D-myo-inositol 4-phosphate is consumed under control of IMPA2 [PMID 17068342]; INPP1.
1D-myo-inositol 3,4-bisphosphate is consumed under control of INPP1; INPP4B [PMID 2906139, 7608176, 9295334].
D-glucopyranose 6-phosphate is consumed under control of ISYNA1 [PMID 15024000].
IP4 is used to produce 1D-myo-inositol 1,3,4-trisphosphate, 1D-myo-inositol 1,4,5-trisphosphate, ATP.
CMP is used to produce CDP-diacylglycerol, myo-inositol.
Each of 3-Oxopropanoate, coenzyme A is used to produce acetyl-CoA.
acetyl-CoA is used to produce 3-Oxopropanoate, coenzyme A.
Each of 1D-myo-inositol 3,4,5,6-tetrakisphosphate, 1D-myo-inositol 1,4,5,6-tetrakisphosphate is used to produce myo-inositol 1,3,4,5,6-pentakisphosphate.
1-phosphatidyl-1D-myo-inositol 3,4-bisphosphate is used to produce 1-phosphatidyl-1D-myo-inositol 3-phosphate, ATP; 1-phosphatidyl-1D-myo-inositol 4-phosphate [PMID 8681945, 9811831, 10555148, 11716755, 12808147, 14659893].
myo-inositol 1,3,4,6-tetrakisphosphate is used to produce 1D-myo-inositol 1,3,4-trisphosphate, ATP.
myo-inositol 1,3,4,5,6-pentakisphosphate is used to produce 1D-myo-inositol 3,4,5,6-tetrakisphosphate, ATP, myo-inositol hexakisphosphate.
Each of 1-phosphatidyl-1D-myo-inositol 5-phosphate, 1,2-diacyl-sn-glycerol is used to produce 1-phosphatidyl-1D-myo-inositol 4,5-bisphosphate.
1D-myo-inositol 1,4,5-trisphosphate is used to produce 1-phosphatidyl-1D-myo-inositol 4,5-bisphosphate, 1D-myo-inositol 1,4,5,6-tetrakisphosphate, 1D-myo-inositol 1,4-bisphosphate, IP4.
1-phosphatidyl-1D-myo-inositol 3,4,5-trisphosphate is used to produce 1-phosphatidyl-1D-myo-inositol 4,5-bisphosphate [PMID 15653324, 15734146, 16307172, 16899554, 17364197, 17373657 and 6 more].
1-phosphatidyl-1D-myo-inositol is used to produce 1-phosphatidyl-1D-myo-inositol 3-phosphate, 1-phosphatidyl-1D-myo-inositol 4-phosphate, CDP-diacylglycerol, myo-inositol.
myo-inositol is used to produce 1-phosphatidyl-1D-myo-inositol, 1D-myo-inositol 3-phosphate, 1D-myo-inositol 4-phosphate, CMP, D-Glucuronic acid.
1-phosphatidyl-1D-myo-inositol 3-phosphate is used to produce 1-phosphatidyl-1D-myo-inositol, 1-phosphatidyl-1D-myo-inositol 3,4-bisphosphate, 1-phosphatidyl-1D-myo-inositol 3,5-bisphosphate, ATP.
myo-inositol hexakisphosphate is used to produce ATP, myo-inositol 1,3,4,5,6-pentakisphosphate.
1-phosphatidyl-1D-myo-inositol 4-phosphate is used to produce 1-phosphatidyl-1D-myo-inositol, 1-phosphatidyl-1D-myo-inositol 4,5-bisphosphate, ATP; 1-phosphatidyl-1D-myo-inositol 3,4-bisphosphate [PMID 7624799, 9113989, 9286278, 9514948, 9516481, 9830063 and 10 more].
1D-myo-inositol 1,4-bisphosphate is used to produce 1D-myo-inositol 1,4,5-trisphosphate; 1D-myo-inositol 4-phosphate [PMID 8390685].
CDP-diacylglycerol is used to produce 1-phosphatidyl-1D-myo-inositol, CMP.
1D-myo-inositol 3-phosphate is used to produce myo-inositol [PMID 17068342]; 1D-myo-inositol 3,4-bisphosphate, D-glucopyranose 6-phosphate.
1D-myo-inositol 1,3,4-trisphosphate is used to produce 1D-myo-inositol 3,4-bisphosphate, IP4, myo-inositol 1,3,4,6-tetrakisphosphate.
1D-myo-inositol 1-phosphate is used to produce myo-inositol [PMID 1377913, 17068342].
1-phosphatidyl-1D-myo-inositol 4,5-bisphosphate is used to produce 1,2-diacyl-sn-glycerol, 1-phosphatidyl-1D-myo-inositol 4-phosphate, ATP; 1D-myo-inositol 1,4,5-trisphosphate [PMID 7486687, 10579907, 11399424, 11672421, 11752597, 13678960 and 5 more]; 1-phosphatidyl-1D-myo-inositol 3,4,5-trisphosphate [PMID 10508235, 11406365, 12461567, 13678960, 15653324, 15734146 and 11 more].
1D-myo-inositol 4-phosphate is used to produce myo-inositol [PMID 17068342]; 1D-myo-inositol 1,4-bisphosphate.
1D-myo-inositol 3,4-bisphosphate is used to produce 1D-myo-inositol 3-phosphate [PMID 7608176, 9295334]; 1D-myo-inositol 1,3,4-trisphosphate.
D-glucopyranose 6-phosphate is used to produce 1D-myo-inositol 3-phosphate [PMID 15024000].
ALDH6A1 controls production of 3-Oxopropanoate, acetyl-CoA, coenzyme A.
CDIPT controls production of 1-phosphatidyl-1D-myo-inositol, CDP-diacylglycerol, CMP; myo-inositol [PMID 2425833].
IMPA2 controls production of myo-inositol [PMID 1377913, 2906139, 9322233, 17068342]; 1D-myo-inositol 3-phosphate, 1D-myo-inositol 4-phosphate.
INPP1 controls production of 1D-myo-inositol 1,3,4-trisphosphate, 1D-myo-inositol 1,4-bisphosphate; 1D-myo-inositol 4-phosphate [PMID 8390685]; 1D-myo-inositol 3,4-bisphosphate [PMID 2906139, 8390685].
INPP4B controls production of 1-phosphatidyl-1D-myo-inositol 3,4-bisphosphate, 1D-myo-inositol 3,4-bisphosphate; 1-phosphatidyl-1D-myo-inositol 3-phosphate [PMID 9295334]; 1D-myo-inositol 3-phosphate [PMID 7608176, 9295334].
INPP5B controls production of 1-phosphatidyl-1D-myo-inositol 4-phosphate [PMID 1718960]; 1-phosphatidyl-1D-myo-inositol 4,5-bisphosphate.
INPP5J controls production of 1D-myo-inositol 1,3,4-trisphosphate, 1D-myo-inositol 1,4,5-trisphosphate, IP4; 1D-myo-inositol 1,4-bisphosphate [PMID 1718960, 7721860, 7761412, 8006039, 9430698, 10593988 and 1 more].
IPMK controls production of 1D-myo-inositol 1,4,5,6-tetrakisphosphate; myo-inositol 1,3,4,5,6-pentakisphosphate [PMID 12223481, 16293229].
IPPK controls production of myo-inositol 1,3,4,5,6-pentakisphosphate, myo-inositol hexakisphosphate.
ISYNA1 controls production of 1D-myo-inositol 3-phosphate [PMID 15024000]; D-glucopyranose 6-phosphate.
ITPK1 controls production of 1D-myo-inositol 1,3,4-trisphosphate, 1D-myo-inositol 3,4,5,6-tetrakisphosphate, IP4, myo-inositol 1,3,4,6-tetrakisphosphate; myo-inositol 1,3,4,5,6-pentakisphosphate [PMID 11042108].
ITPKB controls production of 1D-myo-inositol 1,4,5-trisphosphate, IP4.
MINPP1 controls production of 1D-myo-inositol 1,4,5-trisphosphate.
MIOX controls production of D-Glucuronic acid.
PI4KB controls production of 1-phosphatidyl-1D-myo-inositol; 1-phosphatidyl-1D-myo-inositol 4-phosphate [PMID 9148941, 9405935, 10101268, 10559940, 11279162, 11923287 and 1 more].
PIK3C2G controls production of 1-phosphatidyl-1D-myo-inositol 3,4-bisphosphate [PMID 7624799, 9113989, 9247130, 9286278, 9514948, 9516481 and 10 more]; 1-phosphatidyl-1D-myo-inositol 4-phosphate.
PIK3C3 controls production of 1-phosphatidyl-1D-myo-inositol; 1-phosphatidyl-1D-myo-inositol 3-phosphate [PMID 7628435].
PIK3CA controls production of 1-phosphatidyl-1D-myo-inositol 3,4,5-trisphosphate [PMID 10508235, 10551845, 11406365, 12461567, 13678960, 15653324 and 7 more].
PIK3CB controls production of 1-phosphatidyl-1D-myo-inositol 3,4,5-trisphosphate [PMID 8246984, 10508235, 10551845, 11406365, 11752399, 11916960 and 9 more].
PIK3CD controls production of 1-phosphatidyl-1D-myo-inositol 3,4,5-trisphosphate [PMID 9113989, 10508235, 11406365, 12461567, 13678960, 15653324 and 6 more].
PIK3CG controls production of 1-phosphatidyl-1D-myo-inositol 3,4,5-trisphosphate [PMID 7624799, 12507995, 16476736].
PIKFYVE controls production of 1-phosphatidyl-1D-myo-inositol 3,5-bisphosphate [PMID 17956977].
PIP4K2A controls production of 1-phosphatidyl-1D-myo-inositol 4,5-bisphosphate [PMID 164238, 2538472, 7852364, 8841185, 8955136, 9367159].
Each of PIP4K2B, PIP4K2C controls production of 1-phosphatidyl-1D-myo-inositol 4,5-bisphosphate [PMID 164238, 7852364, 8841185, 8955136].
PIP5K1B controls production of 1-phosphatidyl-1D-myo-inositol 4-phosphate; 1-phosphatidyl-1D-myo-inositol 4,5-bisphosphate [PMID 164238, 7852364, 8841185, 8955136, 9535851].
PLCE1 controls production of 1-phosphatidyl-1D-myo-inositol 4,5-bisphosphate, 1D-myo-inositol 1,4,5-trisphosphate; 1,2-diacyl-sn-glycerol [PMID 1333955, 1644792, 2550068, 2841328, 7890667, 8407970 and 12 more].
PTEN controls production of 1-phosphatidyl-1D-myo-inositol 4,5-bisphosphate [PMID 9593664, 15653324, 15734146, 16307172, 17373657, 17641274 and 2 more].
SYNJ2 controls production of 1-phosphatidyl-1D-myo-inositol 4-phosphate [PMID 9388224, 9428629, 10224048, 10593988, 10753883, 11084340 and 3 more]; 1-phosphatidyl-1D-myo-inositol 4,5-bisphosphate.
Each of IP4, 1-phosphatidyl-1D-myo-inositol 3,4-bisphosphate, myo-inositol 1,3,4,6-tetrakisphosphate, myo-inositol 1,3,4,5,6-pentakisphosphate reacts with ADP.
CMP reacts with 1-phosphatidyl-1D-myo-inositol.
3-Oxopropanoate reacts with coenzyme A.
acetyl-CoA reacts with carbon dioxide.
1D-myo-inositol 1,4,5-trisphosphate reacts with 1,2-diacyl-sn-glycerol.
ADP reacts with 1-phosphatidyl-1D-myo-inositol 3-phosphate, 1-phosphatidyl-1D-myo-inositol 4-phosphate, myo-inositol hexakisphosphate; 1-phosphatidyl-1D-myo-inositol 4,5-bisphosphate [PMID 7961848, 9043658, 9211928, 10358929, 11493657].
myo-inositol reacts with CDP-diacylglycerol, phosphoric acid.
Each of 1-phosphatidyl-1D-myo-inositol 3-phosphate, 1-phosphatidyl-1D-myo-inositol 4-phosphate, 1D-myo-inositol 1,4-bisphosphate, 1D-myo-inositol 3-phosphate, 1D-myo-inositol 1,3,4-trisphosphate, 1D-myo-inositol 4-phosphate reacts with phosphoric acid.
phosphoric acid reacts with 1D-myo-inositol 3,4-bisphosphate.

Genes (29): ALDH6A1, CDIPT, IMPA2, INPP1, INPP4B, INPP5B, INPP5J, IPMK, IPPK, ISYNA1, ITPK1, ITPKB, MINPP1, MIOX, PI4KB, PIK3C2G, PIK3C3, PIK3CA, PIK3CB, PIK3CD, PIK3CG, PIKFYVE, PIP4K2A, PIP4K2B, PIP4K2C, PIP5K1B, PLCE1, PTEN, SYNJ2
Small molecules (34): 1,2-diacyl-sn-glycerol; 1-phosphatidyl-1D-myo-inositol; 1-phosphatidyl-1D-myo-inositol 3,4,5-trisphosphate; 1-phosphatidyl-1D-myo-inositol 3,4-bisphosphate; 1-phosphatidyl-1D-myo-inositol 3,5-bisphosphate; 1-phosphatidyl-1D-myo-inositol 3-phosphate; 1-phosphatidyl-1D-myo-inositol 4,5-bisphosphate; 1-phosphatidyl-1D-myo-inositol 4-phosphate; 1-phosphatidyl-1D-myo-inositol 5-phosphate; 1D-myo-inositol 1,3,4-trisphosphate; 1D-myo-inositol 1,4,5,6-tetrakisphosphate; 1D-myo-inositol 1,4,5-trisphosphate; 1D-myo-inositol 1,4-bisphosphate; 1D-myo-inositol 1-phosphate; 1D-myo-inositol 3,4,5,6-tetrakisphosphate; 1D-myo-inositol 3,4-bisphosphate; 1D-myo-inositol 3-phosphate; 1D-myo-inositol 4-phosphate; 3-Oxopropanoate; ADP; ATP; CDP-diacylglycerol; CMP; D-Glucuronic acid; D-glucopyranose 6-phosphate; IP4; acetyl-CoA; carbon dioxide; coenzyme A; myo-inositol; myo-inositol 1,3,4,5,6-pentakisphosphate; myo-inositol 1,3,4,6-tetrakisphosphate; myo-inositol hexakisphosphate; phosphoric acid